ubiquinone-10 + (S)-dihydroorotate = ubiquinol-10 + orotate
Rhea reaction RHEA:87711

Left side:
- ubiquinone-10 [coenzyme Q10]: CHEBI:46245; formula C59H90O4, charge 0; SMILES COC1=C(OC)C(=O)C(C/C=C(\C)CC/C=C(\C)CC/C=C(\C)CC/C=C(\C)CC/C=C(\C)CC/C=C(\C)CC/C=C(\C)CC/C=C(\C)CC/C=C(\C)CCC=C(C)C)=C(C)C1=O
- (S)-dihydroorotate: CHEBI:30864; formula C5H5N2O4, charge -1; SMILES O=C1C[C@@H](C(=O)[O-])NC(=O)N1
Right side:
- ubiquinol-10: CHEBI:64183; formula C59H92O4, charge 0; SMILES COc1c(O)c(C)c(C/C=C(\C)CC/C=C(\C)CC/C=C(\C)CC/C=C(\C)CC/C=C(\C)CC/C=C(\C)CC/C=C(\C)CC/C=C(\C)CC/C=C(\C)CCC=C(C)C)c(O)c1OC
- orotate: CHEBI:30839; formula C5H3N2O4, charge -1; SMILES O=C([O-])c1cc(=O)[nH]c(=O)[nH]1
Status: approved, chemically balanced.
Specific form of: (S)-dihydroorotate + a ubiquinone = orotate + a ubiquinol (RHEA:28691)

Enzymes curated in Swiss-Prot (5 proteins, 5 organisms):
- Homo sapiens (Human): DHODH, Dihydroorotate dehydrogenase (quinone), mitochondrial (Q02127; physiological direction left-to-right; experimental; PMID:8925840)
- Bos taurus (Bovine): DHODH, Dihydroorotate dehydrogenase (quinone), mitochondrial (Q5E9W3; physiological direction left-to-right; by similarity)
- Mus musculus (Mouse): Dhodh, Dihydroorotate dehydrogenase (quinone), mitochondrial (O35435; physiological direction left-to-right; by similarity)
- Pongo abelii (Sumatran orangutan) (Pongo pygmaeus abelii): DHODH, Dihydroorotate dehydrogenase (quinone), mitochondrial (Q5R6X6; physiological direction left-to-right; by similarity)
- Rattus norvegicus (Rat): Dhodh, Dihydroorotate dehydrogenase (quinone), mitochondrial (Q63707; physiological direction left-to-right; by similarity)

Literature: PMID:8925840
